Organism: Escherichia coli O157:H7 (strain EC4115 / EHEC)

Sub-pathway: L-glutamate 5-semialdehyde from L-glutamate
Step 1 of 2: Glutamate 5-kinase, gene proB (ECH74115_0287), UniProt B5Z1I6, EC 2.7.2.11
  L-glutamate + ATP = L-glutamyl 5-phosphate + ADP [RHEA:14877]
  Location: Cytoplasm
  Function: Catalyzes the transfer of a phosphate group to glutamate to form L-glutamate 5-phosphate.
  Evidence for the pathway: by sequence model
Step 2 of 2: Gamma-glutamyl phosphate reductase, gene proA (ECH74115_0288), UniProt B5Z1I7, EC 1.2.1.41
  L-glutamate 5-semialdehyde + phosphate + NADP(+) = L-glutamyl 5-phosphate + NADPH + H(+) [RHEA:19541]
  Location: Cytoplasm
  Function: Catalyzes the NADPH-dependent reduction of L-glutamate 5-phosphate into L-glutamate 5-semialdehyde and phosphate. The product spontaneously undergoes cyclization to form 1-pyrroline-5-carboxylate.
  Evidence for the pathway: by sequence model

Pathway: L-proline biosynthesis (amino-acid biosynthesis) in Escherichia coli O157:H7 (strain EC4115 / EHEC).
